# IRAK3
Type: protein
Organism: Homo sapiens
Identifier: Q9Y616
Protein name: Interleukin-1 receptor-associated kinase 3

Targets:
1. IRAK3 down-regulates the activity of Inflammation (phenotype) (indirect). PMID 12150927
2. IRAK3 down-regulates IRAK4 by binding. PMID 25290089